MNXR144137: murein hydrolase

Reaction: N-acetyl-beta-D-glucosaminyl-(1->4)-1,6-anhydro-N-acetyl-beta-D-muramate (MNXM12360) + L-alanyl-gamma-D-glutamyl-meso-2,6-diaminopimeloyl-D-alanine (MNXM163832) = GlcNAc-1,6-anhMurNAc-L-Ala-gamma-D-Glu-meso-DAP-D-Ala (MNXM1372015) + H2O (WATER)
Mass and charge balanced.
Compounds:
- N-acetyl-beta-D-glucosaminyl-(1->4)-1,6-anhydro-N-acetyl-beta-D-muramate (MNXM12360; chebi:195209), C19H29N2O12, charge -1, SMILES CC(=O)N[C@H]1[C@H](O[C@H]2[C@H](O[C@H](C)C(=O)[O-])[C@@H](NC(C)=O)[C@@H]3OC[C@H]2O3)O[C@H](CO)[C@@H](O)[C@@H]1O
- L-alanyl-gamma-D-glutamyl-meso-2,6-diaminopimeloyl-D-alanine (MNXM163832; metacycM:CPD0-1082), C18H30N5O9, charge -1, SMILES C[C@H]([NH3+])C(=O)N[C@H](CCC(=O)N[C@@H](CCC[C@@H]([NH3+])C(=O)[O-])C(=O)N[C@H](C)C(=O)[O-])C(=O)[O-]
- GlcNAc-1,6-anhMurNAc-L-Ala-gamma-D-Glu-meso-DAP-D-Ala (MNXM1372015; metacycM:CPD0-1080), C37H57N7O20, charge -2, SMILES CC(=O)N[C@H]1[C@H](O[C@@H]2C3COC(O3)[C@H](NC(C)=O)[C@H]2O[C@H](C)C(=O)N[C@@H](C)C(=O)N[C@H](CCC(=O)N[C@@H](CCC[C@@H]([NH3+])C(=O)[O-])C(=O)N[C@H](C)C(=O)[O-])C(=O)[O-])O[C@H](CO)[C@@H](O)[C@@H]1O
- H2O (WATER; mnx:WATER), H2O, charge 0, SMILES [H]O[H]
EC numbers: 3.5.1.28 (N-acetylmuramoyl-L-alanine amidase)

The same reaction in each source database:
- MetaCyc RXN0-5225: GlcNAc-1,6-anhMurNAc-L-Ala-gamma-D-Glu-meso-DAP-D-Ala + H2O => N-acetyl-beta-D-glucosamine-1,6-anhydro-N-acetyl-beta-D-muramate + L-alanyl-gamma-D-glutamyl-meso-2,6-diaminopimeloyl-D-alanine
- ModelSEED rxn26147 (murein hydrolase; N-acetylmuramic acid L-alanine amidase; N-acetylmuramoyl-L-alanine amidase; N-acetylmuramoyl-L-alanine amidase type I; N-acetylmuramoyl-L-alanine amidase type II; N-acetylmuramyl-L-alanine amidase; N-acetylmuramylalanine amidase; N-acylmuramyl-L-alanine amidase; RXN0-5225.c; acetylmuramoyl-alanine amidase; acetylmuramyl-L-alanine amidase; acetylmuramyl-alanine amidase; peptidoglycan amidohydrolase): H2O + GlcNAc-1,6-anhMurNAc-L-Ala-gamma-D-Glu-DAP-D-Ala = N-acetyl-beta-D-glucosamine(anhydrous)-N-acetylmuramate + L-Ala-gamma-D-Glu-DAP-D-Ala
- ModelSEED rxn26148 (murein hydrolase; N-acetylmuramic acid L-alanine amidase; N-acetylmuramoyl-L-alanine amidase; N-acetylmuramoyl-L-alanine amidase type I; N-acetylmuramoyl-L-alanine amidase type II; N-acetylmuramyl-L-alanine amidase; N-acetylmuramylalanine amidase; N-acylmuramyl-L-alanine amidase; RXN0-5225.e; acetylmuramoyl-alanine amidase; acetylmuramyl-L-alanine amidase; acetylmuramyl-alanine amidase; peptidoglycan amidohydrolase): H2O + GlcNAc-1,6-anhMurNAc-L-Ala-gamma-D-Glu-DAP-D-Ala = N-acetyl-beta-D-glucosamine(anhydrous)-N-acetylmuramate + L-Ala-gamma-D-Glu-DAP-D-Ala
